MRS3 (SGD:S000003669)
GO-CAM causal activity model. Organism: Saccharomyces cerevisiae S288C.

Annotated activities:
- MRS3 has iron ion transmembrane transporter activity [PMID 12902335]
- MRS3 acts in iron import into the mitochondrion [PMID 12902335]
Other statements:
- MRS3 (located in mitochondrion) [PMID 1703236]